Organism: Homo sapiens
Source: CollecTRI2 (part 5 of 6)
Regulator class: DNA-binding transcription factor
Content: signed links from curated resources and from text mining of abstracts (ExTRI2); counts in brackets are statements of an increase or a decrease

Repressed targets, continued:
- RIGI: ExTRI2, NTNU Curated; PMID 22616991, 31800094
- PGK1: ExTRI2; PMID 34536269
- RAD17: ExTRI2 (1 up, 1 down); PMID 25650659
- CSNK1A1: ExTRI2; PMID 34216174, 21331045
- XPO1 (exportin 1): ExTRI2, TRRUST (1 up, 8 down); PMID 22284678, 21683812, 37531417, 27033953
- MTFP1: ExTRI2; PMID 35589683
- BIRC2: ExTRI2 (1 up, 2 down); PMID 30049386, 12569127
- E2F3: ExTRI2, TRRUST, DoRothEA_A (0 up, 4 down); PMID 20428827, 23983607
- MAPK12: ExTRI2; PMID 20514442
- ATF6: ExTRI2 (0 up, 2 down); PMID 31312025, 30760707
- FBN1: ExTRI2; PMID 25749384
- DSG3: ExTRI2; PMID 35396567
- FADS1: ExTRI2; PMID 23817466, 36046053
- CXCL12 (C-X-C motif chemokine ligand 12): ExTRI2, CytReg, GEREDB (4 up, 12 down); PMID 25453873, 17108103, 21868571, 34847407, 24064862, 22114072, 20952507, 35177982 and 2 more
- PRPF19: ExTRI2 (0 up, 2 down); PMID 35252202, 24587161
- GPD1: TFactS; PMID 12734185
- ODC1: ExTRI2 (1 up, 1 down); PMID 36745250, 1409626, 35906392, 8626797
- SQLE: ExTRI2 (0 up, 2 down); PMID 37705742, 37781510, 35767703
- ANLN: ExTRI2 (0 up, 2 down); PMID 33376540, 7751371
- HEATR1: ExTRI2; PMID 29143558
- LINC00460: ExTRI2 (0 up, 2 down); PMID 33251049
- BAG3: ExTRI2 (0 up, 3 down); PMID 31657880
- FPR1: ExTRI2; PMID 19037090
- CD68: ExTRI2; PMID 37603525
- EML4: ExTRI2; PMID 29885057
- NID1: ExTRI2; PMID 30831320
- SKA2: ExTRI2 (0 up, 8 down); PMID 28257042, 30760381
- TSPAN2: ExTRI2 (0 up, 2 down); PMID 24726368
- MDH1: ExTRI2; PMID 37402485
- APOBEC3A: ExTRI2; PMID 33788831
- ASAH1: ExTRI2, GEREDB (2 up, 1 down); PMID 15088070
- RAD54L: ExTRI2; PMID 26384566
- MALAT1 (metastasis associated lung adenocarcinoma transcript 1): ExTRI2 (1 up, 3 down); PMID 30848022, 29242407, 24163781, 30940658, 32768573, 24583225
- APLNR: ExTRI2 (1 up, 2 down); PMID 37921070, 32750288
- HSP90B2P: NTNU Curated; PMID 16264274
- TFF2: ExTRI2, GEREDB (0 up, 6 down); PMID 19541923
- H19: ExTRI2 (4 up, 11 down); PMID 30096294, 9620557, 20117150, 30523238, 36680478, 34203338
- CALCR: ExTRI2; PMID 36776364
- TIMM50: ExTRI2, NTNU Curated (0 up, 4 down); PMID 21621504
- HLA-B: ExTRI2, GEREDB (0 up, 4 down); PMID 9839551
- MUC5AC: ExTRI2 (3 up, 2 down); PMID 33792183, 35072516, 26751774
- CHUK: ExTRI2, TRRUST, NTNU Curated, DoRothEA_A (0 up, 5 down); PMID 15469934
- CCT3: ExTRI2 (1 up, 1 down); PMID 36313331, 22399500
- ID1: ExTRI2, TRRUST, NTNU Curated (4 up, 7 down); PMID 16557594, 18556654, 23199293, 16966095, 16037992, 27998768, 24378760, 37042949 and 2 more
- RAB11FIP1: ExTRI2 (0 up, 3 down); PMID 35256783
- TCF4: ExTRI2, TFactS (0 up, 5 down); PMID 14990988, 37337284
- S100A9 (S100 calcium binding protein A9): ExTRI2 (2 up, 1 down); PMID 32212809, 19534726, 24700313
- POLD3: ExTRI2 (1 up, 1 down); PMID 26768586, 15992607
- AKTIP: ExTRI2 (0 up, 2 down); PMID 24065519
- ARPP21: ExTRI2; PMID 22193543
- PRDX5: ExTRI2 (1 up, 2 down); PMID 12823440, 11744405, 10397262, 9792801
- KLF12: ExTRI2; PMID 26183718
- SNORA73A: ExTRI2; PMID 10207064
- ABCG2: ExTRI2, NTNU Curated (1 up, 11 down); PMID 20600004, 23838170, 29416681, 26494468, 24913304
- PIK3CA: ExTRI2, TFactS, NTNU Curated (0 up, 14 down); PMID 18270270, 23393606, 37687774, 27401370, 11959846, 19430491, 32917731, 37636042 and 1 more
- GFI1: ExTRI2, NTNU Curated (0 up, 13 down); PMID 24023884
- PTTG1: ExTRI2, TRRUST, TFactS, NTNU Curated, DoRothEA_A (4 up, 11 down); PMID 12355087, 15016801, 12403781, 22704958, 17045763, 32824814, 36059148, 15242522 and 1 more
- MIR1915: ExTRI2; PMID 28450532
- TP53BP1 (tumor protein p53 binding protein 1): ExTRI2, TFactS (2 up, 3 down); PMID 11013253, 28188027, 15492236, 11877378, 18840612, 35872082, 37888778, 17039268
- CPA4: ExTRI2; PMID 33746592
- EIF4E: ExTRI2, GEREDB (0 up, 7 down); PMID 16112647, 16982703, 24874742, 24413150, 32981220
- IL4: GEREDB, NTNU Curated; PMID 8877730
- IL10 (interleukin 10): ExTRI2 (1 up, 2 down); PMID 30628717, 16391798, 34349241
- GTSE1: ExTRI2 (1 up, 4 down); PMID 17361486, 11313928, 22548738, 37653815, 35912542, 30961661
- IPO7 (importin 7): ExTRI2, TRRUST (0 up, 2 down); PMID 22284678
- TGFB1: ExTRI2, GEREDB, DoRothEA_A (11 up, 10 down); PMID 8119773, 14761612, 12732139, 32124130, 11994274, 22374402, 15750621, 33754057 and 16 more
- PRRX1: ExTRI2; PMID 35530319, 28677793, 37107301
- HDAC6: ExTRI2; PMID 30379969, 28737768
- SLC17A9: ExTRI2; PMID 31799885
- MYT1L: ExTRI2; PMID 31522595
- PRKCA: ExTRI2, GEREDB (0 up, 5 down); PMID 15563462, 37466160
- CALCOCO2: ExTRI2; PMID 29352272
- DNMT1: ExTRI2, TRRUST, TFactS, NTNU Curated, DoRothEA_A (5 up, 34 down); PMID 20570896, 21478913, 18555750, 14583449, 18038118, 35589688, 34440131, 15547111 and 19 more
- VRK1: ExTRI2, GEREDB (1 up, 15 down); PMID 17689819, 16782868, 18612383, 21386980
- LARP1: ExTRI2; PMID 33335292
- NOS3: ExTRI2, NTNU Curated (0 up, 7 down); PMID 20947822, 10608825, 28727928, 24096875, 23376231, 28365567, 17916362, 30790589
- KRT14: ExTRI2, NTNU Curated (3 up, 13 down); PMID 22911849, 22577164
- NFIX: ExTRI2; PMID 16264274
- BCL3: ExTRI2, TRRUST, TFactS, DoRothEA_A (0 up, 5 down); PMID 12808109
- SELE: ExTRI2 (0 up, 2 down); PMID 12110930
- OPTN: ExTRI2; PMID 29352272
- PEX14: ExTRI2; PMID 35975690
- PKD1: ExTRI2, NTNU Curated (0 up, 15 down); PMID 16931520, 20388565, 20923779, 32145315, 26018553, 18922886, 32724471
- FAM3B: ExTRI2; PMID 23246487, 24256616
- CDK4: ExTRI2, TRRUST, GEREDB (4 up, 23 down); PMID 17530187, 7851794, 19771278, 17196522, 19027820, 31905647, 26244501, 8833883 and 20 more
- HERC5: ExTRI2 (0 up, 2 down); PMID 10581175
- ASCL1: ExTRI2; PMID 33554224
- TOP2A (DNA topoisomerase II alpha): ExTRI2 (12 up, 20 down); PMID 8948636, 12001123, 28393224, 8972219, 11205246, 11313928, 12527807, 10764786 and 14 more
- ACAN: ExTRI2; PMID 32705171
- ZEB2: ExTRI2 (0 up, 8 down); PMID 29666469, 32965165, 21518799, 23404342, 26995143, 23911686, 27329742
- PTN: ExTRI2; PMID 20554748
- PLK1: ExTRI2, TRRUST, TFactS, GEREDB, NTNU Curated, DoRothEA_A (4 up, 53 down); PMID 24076372, 15016801, 19713933, 16369493, 17981789, 20962589, 22184120, 22405092 and 27 more
- ARG1 (arginase 1): ExTRI2 (0 up, 2 down); PMID 30842655, 35906392
- MCM5: ExTRI2, NTNU Curated (0 up, 2 down); PMID 17210690, 35716648
- KRT10 (keratin 10): ExTRI2, GEREDB (0 up, 3 down); PMID 7686043, 26202967
- FOS: ExTRI2, GOA, GEREDB, NTNU Curated, DoRothEA_A (13 up, 21 down); PMID 1946467, 10529369, 8649776, 8604347, 1508692, 17174366, 12173040, 8668332 and 14 more
- MAPKAPK2: ExTRI2; PMID 33075425, 24296859, 32168910
- MIR520G (microRNA 520g): ExTRI2 (0 up, 2 down); PMID 25616665, 34135394
- ABCA4: ExTRI2; PMID 24913304
- HNRNPA2B1: ExTRI2 (1 up, 2 down); PMID 19634013, 35045837
- CARM1: ExTRI2, TRRUST (0 up, 3 down); PMID 20462455, 29575726
- RBBP6: ExTRI2; PMID 21676486
- ZDHHC5: ExTRI2, SIGNOR (2 up, 1 down); PMID 28775165
- PPARGC1A: ExTRI2, TRRUST, NTNU Curated (8 up, 8 down); PMID 19139068, 22861165, 29463573, 32974127, 21307849, 33268822, 26578713, 32377739 and 8 more
- RPL3: ExTRI2; PMID 27385096
- CCNE2: ExTRI2 (1 up, 3 down); PMID 27611480, 29902451, 33455094, 31638225, 20466628, 21636549, 28253714
- MLF2: ExTRI2; PMID 37438558
- DNAH8: ExTRI2 (1 up, 1 down); PMID 35652230, 10764786, 23678008
- MIR502: ExTRI2; PMID 22580605
- ERP29: ExTRI2 (0 up, 2 down); PMID 28534505
- ITGB8: ExTRI2 (1 up, 2 down); PMID 32175330
- RNF31: ExTRI2; PMID 36581998
- CDK19: ExTRI2; PMID 26452386
- PPARGC1B: ExTRI2 (1 up, 2 down); PMID 21307849, 26578713, 20693263
- FBLN2: ExTRI2, DoRothEA_A (1 up, 1 down); PMID 24694902
- CXCR5: ExTRI2 (4 up, 4 down); PMID 29107083, 28783539, 25786345
- PLAC1 (placenta associated 1): ExTRI2, NTNU Curated (3 up, 6 down); PMID 23999628, 34577642, 28339050, 28375929
- PON2 (paraoxonase 2): ExTRI2; PMID 28803777
- TERT: ExTRI2, TRRUST, TFactS, NTNU Curated, DoRothEA_A (2 up, 19 down); PMID 10778946, 18754863, 15262117, 15371422, 15734740, 16234237, 15608686, 11064449 and 9 more
- PER2: ExTRI2, NTNU Curated; PMID 24051492, 30480104
- ZEB1: ExTRI2 (6 up, 13 down); PMID 21518799, 22847613, 31040785, 32028978, 19194497, 30968154, 31354222, 28631571 and 10 more
- ITGB3 (integrin subunit beta 3): ExTRI2; PMID 25257729
- PLEK: ExTRI2 (1 up, 1 down); PMID 36813920, 26578795
- EPCAM (epithelial cell adhesion molecule): ExTRI2, HTRI, TFactS, NTNU Curated, DoRothEA_A (0 up, 8 down); PMID 19141643, 12642870, 32015093, 35150083
- MYO10 (myosin X): ExTRI2 (0 up, 3 down); PMID 24487586
- SLC5A1: ExTRI2; PMID 34774990
- IVL (involucrin): ExTRI2 (1 up, 1 down); PMID 17310850, 7686043
- TFAP2A: ExTRI2 (2 up, 1 down); PMID 16636674, 25050743
- ULK1: ExTRI2 (4 up, 3 down); PMID 21475306, 25429619, 26870270, 32804155, 23592174
- REV3L (REV3 like, DNA directed polymerase zeta catalytic subunit): ExTRI2, HTRI (1 up, 1 down); PMID 16980608, 16731756, 22028621
- PRL: ExTRI2, GEREDB (0 up, 4 down); PMID 16227626, 9806359
- APOBEC3B: ExTRI2 (0 up, 12 down); PMID 28977491, 28232385, 33323971, 33141854, 25538195, 28535155
- CCND3: ExTRI2, HTRI, GEREDB (0 up, 3 down); PMID 19861536, 17530187, 19095450
- PDGFRB: ExTRI2, HTRI, TRRUST, NTNU Curated, DoRothEA_A (4 up, 6 down); PMID 18697203, 32634060, 36843983, 31399545, 19952113
- BDP1: ExTRI2; PMID 12734418
- MSN: ExTRI2; PMID 28933253
- PLAT: ExTRI2, GEREDB (0 up, 3 down); PMID 7479001, 12820330
- KAT2B: ExTRI2, HTRI, DoRothEA_A (6 up, 1 down); PMID 15153330, 37636042
- ICMT (isoprenylcysteine carboxyl methyltransferase): ExTRI2 (0 up, 5 down); PMID 30655292, 33224889
- KLF5: ExTRI2 (2 up, 2 down); PMID 28799539, 32985124, 32965165
- MAPK1 (mitogen-activated protein kinase 1): ExTRI2 (9 up, 11 down); PMID 32492656, 18448277, 23814485, 17208232, 32806555, 30723502, 15150542, 25520869 and 8 more
- MTA1: ExTRI2, NTNU Curated (1 up, 7 down); PMID 22286760, 23552838
- UBA7: ExTRI2 (2 up, 1 down); PMID 27545325, 35721293
- FOSL2: ExTRI2; PMID 37370246
- ACTA2: ExTRI2, DoRothEA_A; PMID 22548738, 34593902
- RPLP1: ExTRI2 (0 up, 3 down); PMID 19233166, 10566557
- RASSF1: ExTRI2, HTRI, TRRUST, NTNU Curated, DoRothEA_A (3 up, 8 down); PMID 21364923, 23779024, 23038753, 30226276, 25628919
- CHST11: ExTRI2; PMID 36062845
- RHOA: ExTRI2, TFactS, DoRothEA_A (1 up, 4 down); PMID 32105405, 17310253, 25713322, 31799197
- MAP4: ExTRI2, TRRUST, TFactS, GEREDB, DoRothEA_A (3 up, 12 down); PMID 19411072, 10446979, 10521394, 18528466, 14527689, 12006519, 8956998, 17361486 and 1 more
- CEP55: ExTRI2, NTNU Curated (0 up, 4 down); PMID 22184120
- RAD54B: ExTRI2 (0 up, 2 down); PMID 25384516, 26046797
- OXCT1: ExTRI2; PMID 36031388
- GDF10: ExTRI2 (0 up, 2 down); PMID 28622297
- NPAS2: ExTRI2 (1 up, 1 down); PMID 37406788
- FSCN1: ExTRI2 (1 up, 6 down); PMID 26362504, 35900488
- DLL4: ExTRI2 (1 up, 1 down); PMID 27542210, 19228774, 33145353
- SENP3: ExTRI2 (1 up, 1 down); PMID 35869062, 32351703
- FBXO5: ExTRI2; PMID 20383190
- IL6: ExTRI2, SIGNOR, GEREDB, NTNU Curated (21 up, 29 down); PMID 24737129, 8325885, 8247545, 12119414, 20557878, 1652755, 11830554, 11050000 and 26 more
- TSPO: NTNU Curated; PMID 22888789
- KAT6A: ExTRI2 (1 up, 1 down); PMID 26331536
- CHI3L1 (chitinase 3 like 1): ExTRI2; PMID 15771622
- CEBPZ: ExTRI2 (0 up, 3 down); PMID 16264274
- IL5RA: ExTRI2; PMID 35468881
- SOD2: ExTRI2, GEREDB, NTNU Curated (23 up, 35 down); PMID 20739073, 20601193, 20061391, 10969820, 11313974, 16740634, 22009531, 20712406 and 23 more
- RAD52: ExTRI2 (1 up, 1 down); PMID 25698579, 29334356
- NFATC3: ExTRI2 (1 up, 1 down); PMID 26795951
- IGF2: ExTRI2, GEREDB, NTNU Curated (2 up, 8 down); PMID 9502429, 8640827, 30044176, 23028800, 10949925, 11299762, 18521237, 34803919 and 2 more
- NR2C1: ExTRI2, GEREDB (0 up, 4 down); PMID 10811662, 8663350, 11358973
- MIR661 (microRNA 661): ExTRI2; PMID 24141721
- PSRC1: ExTRI2, HTRI; PMID 18291097, 18793611
- AR: ExTRI2, HTRI, GEREDB, NTNU Curated (4 up, 23 down); PMID 18084622, 18945670, 17202838, 10553460, 21539745, 22407029, 28927457, 11504717 and 11 more
- FBXL6: ExTRI2; PMID 33568778
- PFKFB3: ExTRI2 (0 up, 5 down); PMID 27901115, 35131382
- ADORA2B: ExTRI2; PMID 30349649
- GAS6: ExTRI2; PMID 33002135, 30531835, 26081755
- PFKP: ExTRI2; PMID 37967006, 35667517
- TUBG1: GEREDB; PMID 19799129
- FANCF: ExTRI2; PMID 31511498
- HPSE: ExTRI2, NTNU Curated (1 up, 13 down); PMID 16474844, 25849134, 36428962, 29891592, 16901744, 34857011
- PRAME: ExTRI2; PMID 29439259
- HSPA5: ExTRI2, NTNU Curated (0 up, 5 down); PMID 20097177, 25685256, 32446382, 38017236, 29130967, 18840615
- PTK2B: ExTRI2 (1 up, 2 down); PMID 22374402, 22366497, 22975685, 21954225
- CCNA2: ExTRI2, TRRUST, NTNU Curated, DoRothEA_A (14 up, 34 down); PMID 8270002, 16571800, 16931621, 19671680, 21952947, 8641461, 9275177, 9360984 and 30 more
- CAPRIN1: ExTRI2; PMID 18814959
- CD274: ExTRI2 (19 up, 27 down); PMID 31506076, 31857991, 26577528, 31447857, 34804985, 29568386, 36582540, 34469060 and 46 more
- DNMT3A: ExTRI2 (1 up, 2 down); PMID 15547111, 31640986, 33172892, 20473858, 34728570
- PPP2R2A: ExTRI2; PMID 34731788
- RBM15: ExTRI2; PMID 32398949
- RSPO3: ExTRI2; PMID 17468756
- CDCA8: ExTRI2, HTRI (0 up, 3 down); PMID 16980608, 35627173, 17716930, 33449451
- EIF4EBP1: ExTRI2; PMID 26360779
- NOP14: ExTRI2; PMID 29059299
- RTEL1: ExTRI2; PMID 37834388
- NDRG4: ExTRI2 (1 up, 1 down); PMID 30593880, 28570276, 26053091
- LMO4: ExTRI2, NTNU Curated (0 up, 3 down); PMID 22906635
- SREBF2: ExTRI2; PMID 35767703
- SLC6A6: ExTRI2, TRRUST, GEREDB, NTNU Curated, DoRothEA_A (1 up, 5 down); PMID 16734743, 20804603, 12163498, 31468430, 14992266, 12908594
- RPL37: ExTRI2; PMID 10566557
- FN1: ExTRI2, GEREDB (4 up, 13 down); PMID 15230856, 8732672, 28765903, 32635925, 23404342, 23670255, 31439892, 25480384 and 2 more
- RNU2-1: ExTRI2, GEREDB (3 up, 2 down); PMID 9557707, 9499413, 9927570, 9661701, 10882116
- NAIP: ExTRI2 (0 up, 3 down); PMID 28337296
- KRT5: ExTRI2; PMID 25625376
- NCAM1: ExTRI2 (1 up, 1 down); PMID 16142320, 35367201
- RPA1: ExTRI2; PMID 8361542
- REXO2: ExTRI2 (1 up, 1 down); PMID 25408419, 28992264, 22310466, 29085461
- XIAP: ExTRI2, GEREDB (2 up, 11 down); PMID 17488272, 11059757, 19425186, 12136132, 18973751, 33557398, 19812371, 27847434 and 4 more
- APOBEC3C: ExTRI2 (1 up, 1 down); PMID 17982676, 23284922, 28232385, 31664825
- CDC7: ExTRI2 (0 up, 3 down); PMID 28887320, 27611229, 20724597, 2875612
- DRAM2: ExTRI2, SIGNOR (1 up, 4 down); PMID 30755245, 19556885
- MCM7: ExTRI2, TRRUST, GEREDB, DoRothEA_A (0 up, 5 down); PMID 15899946, 17982488
- MIR25: ExTRI2 (0 up, 2 down); PMID 25512615, 24798859
- BMF (Bcl2 modifying factor): ExTRI2 (4 up, 5 down); PMID 23629966, 26181206
- UBE2K (ubiquitin conjugating enzyme E2 K): ExTRI2; PMID 10634809
- DNAJB9: ExTRI2 (3 up, 1 down); PMID 25146923
- IGFBP5: ExTRI2; PMID 21233283, 17804819
- FASN: ExTRI2, HTRI, TFactS (4 up, 3 down); PMID 19861536, 12734185, 28588696, 16582625, 20729871, 19517019, 20431990, 22676643 and 1 more
- DTYMK: ExTRI2 (1 up, 1 down); PMID 37435228, 18413751
- MIR23B: ExTRI2 (1 up, 1 down); PMID 21242962, 25765901
- RNU6-1: NTNU Curated; PMID 15798209
- CKB: ExTRI2, NTNU Curated (2 up, 2 down); PMID 7969181
- ARID1A: ExTRI2 (0 up, 2 down); PMID 37366273, 31043675, 26067140
- GRWD1: ExTRI2; PMID 31545368
- FOXM1: ExTRI2, TRRUST, GEREDB (4 up, 40 down); PMID 21518729, 19749794, 19806025, 35267428, 25093142, 25426548, 26243836, 27074562 and 19 more
- DHFR (dihydrofolate reductase): ExTRI2 (1 up, 1 down); PMID 22802528, 19088023, 18498133, 7622024, 12384595, 9649296, 20041160
- FANCD2: ExTRI2 (1 up, 2 down); PMID 26379910, 29872499, 30822218
- SREBF1: ExTRI2, TFactS, GEREDB (1 up, 7 down); PMID 12734185, 25946468, 36253445, 26282675, 34610416
- ACOD1: ExTRI2; PMID 9843965
- SMPD1: ExTRI2, GEREDB; PMID 15088070
- CCT5: ExTRI2 (0 up, 3 down); PMID 16821082
- PKMYT1: ExTRI2; PMID 38159982
- S100B: ExTRI2, TRRUST, TFactS, DoRothEA_A (1 up, 3 down); PMID 15178678, 27048377, 20177948, 15456252
- BDKRB1: ExTRI2, NTNU Curated (0 up, 6 down); PMID 11400161
- KLF2: ExTRI2, TRRUST, NTNU Curated (1 up, 11 down); PMID 23202365, 20947822, 29408455, 23313511, 31630078
- CD276: ExTRI2 (1 up, 2 down); PMID 37163614, 32874188
- INSM1: ExTRI2 (1 up, 2 down); PMID 34352404, 34712362
- GLI1: ExTRI2, GEREDB (0 up, 6 down); PMID 19214186, 26282181, 23670255, 31219615, 23544423, 24289472, 20581802
- GORASP2: ExTRI2; PMID 37296620
- L1CAM: ExTRI2 (1 up, 2 down); PMID 30685413, 24497324, 30050154
- PCGF2: ExTRI2; PMID 30728349
- TET1 (tet methylcytosine dioxygenase 1): ExTRI2 (0 up, 4 down); PMID 30622117, 26639555, 30987976
- SCGB1A1 (secretoglobin family 1A member 1): ExTRI2; PMID 27496897
- MPRIP: ExTRI2; PMID 37421775
- KRAS: ExTRI2 (1 up, 4 down); PMID 36816942, 23936455, 35205085, 25023700, 32559497, 31406533
- POU5F1: ExTRI2 (1 up, 8 down); PMID 37058262, 34957655, 23404342, 22389628, 33554224, 24457968, 29568390, 23438847
- ING1: ExTRI2, TRRUST, DoRothEA_A (4 up, 6 down); PMID 16465410, 12835295, 32831651, 10754201, 12926130, 10542254, 24041868, 10577281 and 5 more
- APOC3: ExTRI2, NTNU Curated (0 up, 5 down); PMID 22197810
- RHEB: ExTRI2 (0 up, 2 down); PMID 26385560
- GSTP1: ExTRI2, HTRI, TRRUST, DoRothEA_A (4 up, 1 down); PMID 18505928, 29116019, 34676202
- ATG12: ExTRI2 (1 up, 2 down); PMID 27118659, 30867818
- CCL20: ExTRI2 (1 up, 2 down); PMID 34917611, 28560063, 34439098, 30181917
- RGS3: ExTRI2 (0 up, 3 down); PMID 16821082
- MCOLN1: ExTRI2 (0 up, 5 down); PMID 34222845
- PRDX2: ExTRI2 (1 up, 1 down); PMID 17372198, 18438429
- KDM4E: ExTRI2; PMID 37636042
- HYAL4: ExTRI2; PMID 34746156
- CDKN2B: ExTRI2 (2 up, 2 down); PMID 25273595, 20884963, 24463355, 36043519, 23208495, 29752158
- CXCL5: ExTRI2, NTNU Curated (5 up, 1 down); PMID 22114072, 36195266
- OSBPL2 (oxysterol binding protein like 2): ExTRI2 (1 up, 2 down); PMID 30391516
- HMGCR: ExTRI2 (1 up, 2 down); PMID 22381680, 26469958, 28710496, 36686716
- GATD3: ExTRI2; PMID 30927330
- GMPS: ExTRI2, SIGNOR (0 up, 8 down); PMID 27939741, 33918387
- CASC2: ExTRI2 (1 up, 1 down); PMID 34337857, 35034894
- GPI: ExTRI2 (1 up, 1 down); PMID 23796712, 26580615
- MMP7: ExTRI2, GEREDB (3 up, 4 down); PMID 19266094, 29176948, 37270349, 27356744, 20980803
- CTSB: ExTRI2; PMID 18814959
- KDM4A: ExTRI2 (0 up, 2 down); PMID 23483119, 35000672
- CUEDC2: ExTRI2 (2 up, 1 down); PMID 34257080
- TKT: ExTRI2, NTNU Curated (1 up, 2 down); PMID 8384849, 33627789, 31611995
- KCNIP3: ExTRI2 (0 up, 2 down); PMID 34638334, 29125603, 33755733
- MVP (major vault protein): ExTRI2, HTRI, NTNU Curated (3 up, 8 down); PMID 19472297, 21344396, 24173679, 10499614, 18972317
- CD38: ExTRI2; PMID 36165173
- APOL6: ExTRI2; PMID 15671246
- RASGRF1: ExTRI2; PMID 16778203
- DBH-AS1: ExTRI2 (0 up, 2 down); PMID 26393879
- INTS7: ExTRI2, TFactS, GEREDB, DoRothEA_A (0 up, 4 down); PMID 18213392
- CALR: ExTRI2 (1 up, 1 down); PMID 33996626, 37563605
- SLC23A2: ExTRI2 (1 up, 3 down); PMID 33580460, 37322603
- PTK2: ExTRI2, NTNU Curated (2 up, 26 down); PMID 17725966, 17999388, 21071137, 18493017, 20515733, 21355845, 17949661, 27191259 and 7 more
- PHLDA1 (pleckstrin homology like domain family A member 1): ExTRI2 (1 up, 1 down); PMID 37155089, 30207029, 15574883
- SOCS2: ExTRI2 (0 up, 3 down); PMID 29622769
- EP300: ExTRI2 (1 up, 2 down); PMID 12569576, 12002526, 22074660, 34253647, 30958996
- ETS2: ExTRI2 (1 up, 2 down); PMID 8957074, 27659014, 26871468
- CSNK2A2: ExTRI2 (1 up, 1 down); PMID 10453945, 28094268
- CKS1BP7: ExTRI2 (0 up, 9 down); PMID 17377499, 10809376, 18418057
- MTHFD2: ExTRI2 (0 up, 2 down); PMID 34244426
- KMT2D: ExTRI2 (1 up, 1 down); PMID 32428506, 31560893, 26331536, 31320741
- KPNA3: ExTRI2; PMID 37575080
- PRDM2: ExTRI2, GEREDB (2 up, 2 down); PMID 20557878, 20594067, 31931413
- ALOX15: ExTRI2; PMID 10200270, 16246896, 36690321
- MYC: ExTRI2, HTRI, TRRUST, TFactS, NTNU Curated, DoRothEA_A (12 up, 74 down); PMID 16980608, 19411072, 19202062, 1400626, 16107691, 9632756, 32218606, 27634752 and 80 more
- USP10: ExTRI2 (1 up, 1 down); PMID 24512488, 22675170
- GLS: ExTRI2 (1 up, 1 down); PMID 30103008
- AHSA1: ExTRI2 (0 up, 2 down); PMID 24451373, 31900371, 24736433
- LILRB1: ExTRI2; PMID 25862909, 25971364, 36088503
- ENPP2: ExTRI2; PMID 37358838
- HMMR (hyaluronan mediated motility receptor): ExTRI2, GEREDB (0 up, 6 down); PMID 18971636, 19001852, 34044069
- KLKB1 (kallikrein B1): ExTRI2, TFactS; PMID 14587098
- TEAD4: ExTRI2; PMID 28077648
- PRKCH: ExTRI2; PMID 27351203
- AKT1: ExTRI2, TRRUST, TFactS, DoRothEA_A (31 up, 35 down); PMID 12485897, 18448277, 30091208, 32492656, 19203586, 16894566, 23028800, 20858736 and 51 more
- PIN1: ExTRI2 (2 up, 9 down); PMID 25451271, 34285767, 17906639, 27499097, 23580332, 27334111
- CDK2: ExTRI2, TRRUST, GEREDB (16 up, 30 down); PMID 12732645, 10884347, 16942782, 16205645, 17196522, 17530187, 19027820, 15105561 and 42 more
- PPID (peptidylprolyl isomerase D): ExTRI2 (1 up, 1 down); PMID 26973251, 26170095, 19203212
- SRSF1: ExTRI2; PMID 31008688
- PLAU: ExTRI2, NTNU Curated (1 up, 11 down); PMID 17548471, 18390474, 23665346, 21552819, 7479001, 18836029, 11470783, 31067569 and 4 more
- IL17A: ExTRI2 (0 up, 2 down); PMID 21471252, 20099977
- PRR11: ExTRI2 (0 up, 8 down); PMID 28257042, 30760381
- TYMS: ExTRI2, TRRUST, TFactS, GEREDB, DoRothEA_A (6 up, 7 down); PMID 21351099, 9260894, 18600534, 25186767, 28901493, 17339891, 9607583, 12014658 and 5 more
- HIF1A: ExTRI2, GEREDB (21 up, 41 down); PMID 18815219, 14992692, 19223463, 29512370, 30838022, 32403326, 15746177, 21324396 and 41 more
- ERCC1: ExTRI2 (1 up, 1 down); PMID 26384430, 28601088, 25944617, 12643788
- YTHDF1: ExTRI2 (1 up, 2 down); PMID 34359836, 32398949
- ID2: ExTRI2, TRRUST, NTNU Curated (6 up, 10 down); PMID 16557594, 21608079, 18701504, 25700283, 20519942, 20212049, 21478550, 17909016 and 2 more
- BRCA2: ExTRI2, TRRUST, GEREDB, NTNU Curated, DoRothEA_A (1 up, 14 down); PMID 18765668, 9619832, 11295099, 12591928, 23670255, 36650183, 11306454
- PBRM1: ExTRI2 (0 up, 3 down); PMID 26178300
- ASAP1: ExTRI2; PMID 30509302
- AP2B1: ExTRI2 (0 up, 2 down); PMID 36647790, 10549596
- PRDM9: ExTRI2 (0 up, 2 down); PMID 15208672, 34039707
- TEK: ExTRI2 (1 up, 1 down); PMID 34168122, 25253064
- ABCB6: ExTRI2 (1 up, 2 down); PMID 29416681, 11687904, 27304668
- FZD8: ExTRI2; PMID 28602974, 34362599
- RPS6KB1: ExTRI2 (0 up, 2 down); PMID 28315428, 32835132, 14561707
- POLI: ExTRI2 (0 up, 4 down); PMID 10913176, 18980784
- TRIM32: ExTRI2 (1 up, 1 down); PMID 25146927, 27308422, 26081755
- HOXA5: ExTRI2 (2 up, 3 down); PMID 34485110, 10879542, 33547267
- GBX2: ExTRI2 (0 up, 2 down); PMID 25197075
- S100A6: ExTRI2, NTNU Curated (1 up, 9 down); PMID 18714402, 19834903, 37670392, 18620780
- FGF2: ExTRI2, TRRUST, SIGNOR, GEREDB, DoRothEA_A (2 up, 10 down); PMID 10029407, 8090761, 11498784, 11313915, 20504876, 20628269, 7964981, 8970586 and 1 more
- IGF1R: ExTRI2, TRRUST, GEREDB, NTNU Curated, DoRothEA_A (16 up, 42 down); PMID 12444079, 17097318, 11001824, 17600529, 20633551, 10023442, 12089352, 16181796 and 31 more
- BMI1: ExTRI2 (1 up, 2 down); PMID 36048559, 23427295, 26640145, 30728349
- HEY1: ExTRI2; PMID 26033683, 19228774
- REEP5: TRRUST; PMID 8557038
- RXRA: ExTRI2; PMID 24832862
- NFATC4: ExTRI2, TFactS, DoRothEA_A (1 up, 3 down); PMID 14990988, 26795951
- HMGB1P5: ExTRI2; PMID 12534345
- DUOXA2 (dual oxidase maturation factor 2): ExTRI2; PMID 34700376
- RRM2: ExTRI2 (3 up, 4 down); PMID 19088860, 28507282, 32549786, 35074928, 32765765, 33455094, 32053082, 33685467 and 2 more
- PAX2: ExTRI2 (2 up, 1 down); PMID 37046723, 27991925, 16996682
- HMGB2: ExTRI2 (0 up, 6 down); PMID 23255232, 29487276
- PFKFB4: ExTRI2; PMID 28092678
- LAG3: ExTRI2; PMID 32232506
- NUPR1: ExTRI2 (0 up, 2 down); PMID 25899918, 29925531, 36858171
- DPP7: ExTRI2; PMID 19556882
- DHX33: ExTRI2; PMID 38143011
- HSPA4 (heat shock protein family A (Hsp70) member 4): ExTRI2, NTNU Curated (4 up, 13 down); PMID 8418500, 16264274, 10385551, 20180806, 7718482, 26134408, 15114639, 17251428 and 4 more
- NR3C1: ExTRI2, GEREDB (0 up, 9 down); PMID 15249123, 14962081, 9215863, 17150106
- SLC3A2: ExTRI2; PMID 37880212
- TWIST1: ExTRI2 (1 up, 8 down); PMID 20689556, 34878954, 32028978, 33414456, 28631571, 30131448, 21454711, 28421464 and 1 more
- POSTN (periostin): ExTRI2 (1 up, 2 down); PMID 20516120, 21290209, 23076534
- TGM1: GEREDB; PMID 7686043
- HSPA1A: ExTRI2, GEREDB (1 up, 2 down); PMID 10385551, 8418500, 9285562, 10678350, 7697217, 11182788
- CDC25C: ExTRI2, HTRI, NTNU Curated, DoRothEA_A (2 up, 39 down); PMID 19861536, 11396965, 11972334, 15574328, 16582636, 16807237, 26595675, 17663993 and 20 more
- ERAL1: ExTRI2; PMID 10529369
- SNAI1 (snail family transcriptional repressor 1): ExTRI2 (8 up, 11 down); PMID 27077227, 32028978, 23670255, 32805233, 26771232, 23624843, 33414456, 21454711 and 12 more
- ZC3H12A: ExTRI2 (2 up, 1 down); PMID 29103983, 26399696
- PIAS2: ExTRI2; PMID 23817466, 21109931
- CCR5 (C-C motif chemokine receptor 5): ExTRI2 (0 up, 3 down); PMID 32994328, 36267915, 14597737
- ERN1: ExTRI2 (0 up, 3 down); PMID 36831485, 26254280, 29130967
- IQCB1: ExTRI2 (0 up, 2 down); PMID 16322217
- PAX8: ExTRI2; PMID 35672291
- PTPN11: ExTRI2; PMID 29483824, 27894814, 31071531, 16700662, 23954291
- DUT: ExTRI2, GEREDB, NTNU Curated (2 up, 7 down); PMID 12096336, 19015155, 26208523, 15269599
- PPP1R11: ExTRI2; PMID 28435028
- CCNB2 (cyclin B2): ExTRI2, TRRUST, NTNU Curated (2 up, 11 down); PMID 12889596, 23187802, 35461040, 23670255, 11071927, 26384566, 29545845, 31086582 and 5 more
- PDCD4: ExTRI2 (1 up, 6 down); PMID 36826085, 35260928, 34197623
- RMDN1: ExTRI2 (0 up, 2 down); PMID 8956998
- SPHK1: ExTRI2 (0 up, 3 down); PMID 29368980, 33484475, 14988393, 36723905
- PDC: ExTRI2; PMID 22123926
- DKC1 (dyskerin pseudouridine synthase 1): ExTRI2 (0 up, 2 down); PMID 31273937, 37834388
- IDO1 (indoleamine 2,3-dioxygenase 1): ExTRI2 (0 up, 2 down); PMID 28903363
- NPY: ExTRI2; PMID 37984341, 23056530
- ME1: ExTRI2, NTNU Curated (0 up, 2 down); PMID 23334421
- BIRC6: ExTRI2; PMID 33557398, 36200270
- PDGFB (platelet derived growth factor subunit B): ExTRI2; PMID 23934686
- ERCC6: ExTRI2; PMID 24383128
- CCNE1: ExTRI2, GEREDB (1 up, 4 down); PMID 16942782, 17196522, 17530187, 19713765, 35655142, 31001122, 31086582, 32259553 and 2 more

Regulator: TP53 (tumor protein p53)
